# CHML
Organism: Homo sapiens
Identifier: P26374
Protein name: Rab proteins geranylgeranyltransferase component A 2

Regulation collected from pathway and interaction resources:
- AR (Androgen receptor) regulates transcription of CHML [HTRIdb; PMID 20610535]
- Binding partners, no direction known: RAB1A [HINT, HPRD; PMID 33961781, 8294464, 9730828]; RAB3A [HINT, HPRD; PMID 12535645, 33961781, 8294464]; RAB5A [HINT, HPRD; PMID 29568061, 33961781, 8294464, 9730828]; RABGGTB [HINT, HPRD; PMID 12535645, 33961781]

Intercellular roles and location: intracellular